AHCYL2: innate immunity interactions
Curated in InnateDB. Organism: Homo sapiens.

- ZC3H3 interacts with AHCYL2 (physical association). anti bait coimmunoprecipitation, epithelial cell, embryonic kidney cell line, PMID 26186194
- ZNF444 interacts with AHCYL2 (physical association). anti tag coimmunoprecipitation, epithelial cell, embryonic kidney cell line, PMID 26186194